Curated chemical-gene interactions, Comparative Toxicogenomics Database
Organism: organism not stated

Interactions in context:
- the compound binds to and results in decreased activity of ADORA1 protein (PMID 10636259, 11714886)

Compound: 1,3-dipropyl-8-(2-(5,6-epoxy)norbornyl)xanthine (MeSH C097280)
